Caption: Synthesis pathway for (A) 6-Hydroxynaphtylboronic acid pinacol ester, (B) 4′-Hydroxy-[1,1′-biphenyl]boronic acid pinacol ester and (C) 4-Substituted amidophenylboronic acid pinacol esters.
Paper: Synthesis, biological evaluations and molecular modelling studies of novel indolin-2-ones designing as FGFR inhibitors. Güneş Çoban, et al. Saudi Pharm J. 2019 Nov;27(7):952-967. PMC6978637, S2
Pathway figure: Synthesis pathway for (A) 6-Hydroxynaphtylboronic acid pinacol ester, (B) 4′-Hydroxy-[1,1′-biphenyl]boronic acid pinacol ester and (C) 4-Substituted amidophenylboronic acid pinacol esters
